MNXR165894: glycerone-phosphate O-acyltransferase

Reaction: CoA + a 1-acylglycerone 3-phosphate = an acyl-CoA + dihydroxyacetone phosphate
Not balanced or not checked.
Compounds:
- CoA (MNXM727276; chebi:57287), C21H32N7O16P3S, charge -4, SMILES CC(C)(COP(=O)([O-])OP(=O)([O-])OC[C@H]1O[C@@H](N2C=NC3=C2N=CN=C3N)[C@H](O)[C@@H]1OP(=O)([O-])[O-])[C@@H](O)C(=O)NCCC(=O)NCCS
- a 1-acylglycerone 3-phosphate (MNXM731566; chebi:57534), C4H4O7P*, charge -2, SMILES [*]C(=O)OCC(=O)COP(=O)([O-])[O-]
- an acyl-CoA (MNXM729257; chebi:58342), C22H31N7O17P3S*, charge -4, SMILES [*]C(=O)SCCNC(=O)CCNC(=O)[C@H](O)C(C)(C)COP(=O)([O-])OP(=O)([O-])OC[C@H]1O[C@@H](N2C=NC3=C2N=CN=C3N)[C@H](O)[C@@H]1OP(=O)([O-])[O-]
- dihydroxyacetone phosphate (MNXM77; chebi:57642), C3H5O6P, charge -2, SMILES O=C(CO)COP(=O)([O-])[O-]
EC numbers: 2.3.1.42 (glycerone-phosphate O-acyltransferase)

The same reaction in each source database:
- Rhea 17657: dihydroxyacetone phosphate + an acyl-CoA = a 1-acylglycerone 3-phosphate + CoA
